Mir365-2 (MGI:MGI:3619372)
Organism: Mus musculus
Type: Gene Ontology causal activity model

Annotated activities:
- Mir365-2 acts causally upstream of or within cellular response to amino acid stimulus (occurs in liver) [direct assay: PMID 20548288]
- Mir365-2 acts causally upstream of or within cellular response to leukemia inhibitory factor [expression pattern: PMID 20439489]
- Mir365-2 acts causally upstream of or within response to oxygen levels [direct assay: PMID 18723672]